Regulon: Lysine regulon
Species: Staphylococcus saprophyticus subsp. saprophyticus ATCC 15305
Database: RegPrecise 3
Biological process: Lysine biosynthesis
Effector: Lysine
Regulator family: RF00168
Regulog: Lysine - Staphylococcaceae
Regulator type: RNA regulatory element
Size: 9 genes in 2 operons
Method: comparative genomics reconstruction; positions are relative to the first gene's start codon

Regulated operons:
- lysC-asd-SSP1355-dapB-dapD-dapL-dapX-lysA. Element: AAGGTTTTGATGAGG... at -262 (score 99.7). Genes: lysC (SSP1357): Aspartokinase (EC 2.7.2.4); asd (SSP1356): Aspartate-semialdehyde dehydrogenase (EC 1.2.1.11); SSP1355: Dihydrodipicolinate synthase (EC 4.2.1.52); dapB (SSP1354): Dihydrodipicolinate reductase (EC 1.3.1.26); dapD (SSP1353): 2,3,4,5-tetrahydropyridine-2,6-dicarboxylate N-acetyltransferase (EC 2.3.1.89); dapL (SSP1352): N-acetyl-L,L-diaminopimelate deacetylase (EC 3.5.1.47); dapX (SSP1351): Diaminopimelate epimerase alternative form predicted for S.aureus (EC 5.1.1.7); lysA (SSP1350): Diaminopimelate decarboxylase (EC 4.1.1.20).
- lysP. Element: TTTGAGTTAGAGGTT... at -383 (score 103.8). Genes: lysP (SSP1083): Lysine-specific permease.
